MNXR197699: galactinol--raffinose galactosyltransferase

Reaction: myo-inositol + stachyose = raffinose + galactinol
Mass and charge balanced.
EC numbers: 2.4.1.67 (galactinol--raffinose galactosyltransferase)

The same reaction in each source database:
- MetaCyc 2.4.1.67-RXN: galactinol + raffinose <=> myo-inositol + stachyose
